Pathway figure: Autophagy Dysregulation in Diabetic Kidney Disease: From Pathophysiology to Pharmacological Interventions
Paper: Autophagy Dysregulation in Diabetic Kidney Disease: From Pathophysiology to Pharmacological Interventions. Claudio D. Gonzalez, et al. Cells. 2021 Sep;10(9):2497. PMC8469825, F1
Automatic matches of the figure's words to Homo sapiens gene names (unchecked): MTOR, VMP1, ULK1, ATG12, ATG5, STX17
Automatic matches of the figure's words to Mus musculus gene names (unchecked): Mtor, tor, Vmp1, Ulk1, Atg12, Atg5, Stx17, Rab7

Caption: Autophagy activators in renal tissue. Putative AMPK-mTOR-dependent and -independent mechanisms are pointed on the schematic overview of the authophagic pathway. AMPK stimulators and mTOR inhibitors induce autophagosome biogenesis, while AMPK-mTOR-independent mechanisms can modulate the whole process along the autophagy flux. ULK1: unc-51-like kinase 1; VMP1: Vacuole membrane protein 1; PI3KC3 Phosphatidylinositol 3-kinase C3; FYVE. FYVE zinc finger domain; DFCP1, Double FYVE containing protein 1; PI3P Phosphatidylinositol 3-phosphate; GLP1, Glucagon like peptide 1; ATG, Autophagy-related gen or protein: ATG12-ATG5 complex; LC3, Microtubule-associated proteins 1A/1B light chain 3B (also known as MAP1LC3B); WIPI, WD repeat domain phosphoinositide-interacting protein; ATG12-ATG5-ATG16 complex; STX17 Sintaxin 17; RAB7 Ras-related protein 7; mTOR, mammalian Target of Rapamycin; SGLT2, Sodium Glucose Cotransporter 2; AMPK, AMP-activated Kinase.
